Organism: Homo sapiens

Regulation collected from pathway and interaction resources:
- RPS6KA1 (Ribosomal protein S6 kinase alpha-1) activates [this gene product] [HPRD, PhosphoPoint, PhosphoSite, SIGNOR; PMID 16217014, 33304925, 30944250]
- RPS6KA2 (Ribosomal protein S6 kinase alpha-2) acts on [this gene product] [HPRD, PhosphoPoint; PMID 16217014]
- RPS6KA3 (Ribosomal protein S6 kinase alpha-3) acts on [this gene product] [HPRD, PhosphoPoint; PMID 16217014]
- Phosphorylation at Ser741 by RPS6KA1 [PhosphoSite, SIGNOR; PMID 30944250]
- Binding partners, no direction known: ACTN4 [HPRD, KEGG, LMPID, SPIKE, Wang; PMID 12042308, 16713569]; ADGRB1 [HPRD, LMPID, Lit-BM-17; PMID 9647739, 23782696]; ATN1 [HPRD, SPIKE; PMID 9647693, 16713569]; CDH23 [SPIKE; PMID 18971469]; CTNNB1 [HPRD, Lit-BM-17; PMID 10772923]; DDN [LMPID, Lit-BM-17; PMID 16464232]; FCHSD2 [IntAct, LMPID, Lit-BM-17, SPIKE; PMID 14627983]; GBP2 [HPRD, SPIKE; PMID 16169070]; IGSF5 [HPRD, KEGG, Wang; PMID 12773569]; KIF1B [Lit-BM-17, SPIKE; PMID 12097473, 17145710]; LRP2 [HPRD, SPIKE; PMID 11274227, 16713569]; NET1 [BioGRID, HPRD; PMID 11350080, 20842623]; RAC1 [SPIKE; PMID 20936779]; SYNPO [HPRD, KEGG, LMPID, Lit-BM-17; PMID 12042308]

Intercellular roles and location: adhesion, cell adhesion, intracellular, intracellular intercellular related, plasma membrane, tight junction
NetPath pathways: Epidermal growth factor receptor (EGFR)

Target: MAGI1
Identifier: Q96QZ7
Protein name: Membrane-associated guanylate kinase, WW and PDZ domain-containing protein 1